EC 2.2.1.7: 1-deoxy-D-xylulose-5-phosphate synthase (BRENDA) (part 2 of 5)
Reaction: pyruvate + D-glyceraldehyde 3-phosphate = 1-deoxy-D-xylulose 5-phosphate + CO2

Protein in Deinococcus radiodurans: studied in [Xiang 2007, Brammer Basta 2014, Chen 2019]; dxs (Q9RUB5) [Handa 2018, White 2016]
Reaction and mechanism in Deinococcus radiodurans: pyruvate + D-glyceraldehyde 3-phosphate = 1-deoxy-D-xylulose 5-phosphate + CO2 (active site structure) [Xiang 2007]
Natural substrates and products in Deinococcus radiodurans: pyruvate + D-glyceraldehyde 3-phosphate -> 1-deoxy-D-xylulose 5-phosphate + CO2 (the enzyme is crucial in the isoprenoid pathway, catalyzing the first step of the 2C-methyl-D-erythritol-4-phosphate, MEP, DXS is also a crucial enzyme for the biosynthesis of isopentenyl diphosphate, thiamine, and pyridoxol) [Xiang 2007]; pyruvate + D-glyceraldehyde 3-phosphate -> 1-deoxy-D-xylulose 5-phosphate + CO2 [Brammer Basta 2014, Handa 2018, Chen 2019, White 2016]
Substrates and products in Deinococcus radiodurans: pyruvate + D-glyceraldehyde 3-phosphate -> 1-deoxy-D-xylulose 5-phosphate + CO2 [Xiang 2007]
Cofactors in Deinococcus radiodurans: thiamine diphosphate (binding structure, overview) [Xiang 2007]; thiamine diphosphate [Brammer Basta 2014, Chen 2019, White 2016]; thiamine diphosphate (dependent on) [Handa 2018]
Metals and ions in Deinococcus radiodurans: Mg2+ (required) [Xiang 2007]; Mg2+ (dependent on) [Handa 2018]
Inhibitors (-) in Deinococcus radiodurans: 1-deoxy-D-xylulose 5-phosphate (competitive inhibition with respect to pyruvate, non-competitive inhibition with respect to D-glyceraldehyde 3-phosphate) [Handa 2018]; beta-fluoropyruvate (competitive inhibition with respect to pyruvate, non-competitive inhibition with respect to D-glyceraldehyde 3-phosphate) [Handa 2018]
Ki in Deinococcus radiodurans: 0.0033 mM for beta-fluoropyruvate (inhibition with respect to pyruvate, at pH 8.0 and 37°C) [Handa 2018]; 0.057 mM for beta-fluoropyruvate (inhibition with respect to D-glyceraldehyde 3-phosphate, at pH 8.0 and 37°C) [Handa 2018]; 0.13 mM for 1-deoxy-D-xylulose 5-phosphate (inhibition with respect to pyruvate, at pH 8.0 and 37°C) [Handa 2018]; 0.83 mM for 1-deoxy-D-xylulose 5-phosphate (inhibition with respect to D-glyceraldehyde 3-phosphate, at pH 8.0 and 37°C) [Handa 2018]
KM in Deinococcus radiodurans: 0.0016 mM for D-glyceraldehyde 3-phosphate (mutant enzyme R478A, at pH 8.0 and 37°C) [Brammer Basta 2014]; 0.0235 mM for D-glyceraldehyde 3-phosphate (wild type enzyme, at pH 8.0 and 37°C) [Brammer Basta 2014]; 0.049 mM for pyruvate (wild type enzyme, at pH 8.0 and 37°C) [Brammer Basta 2014]; 0.054 mM for pyruvate (mutant enzyme R478A, at pH 8.0 and 37°C) [Brammer Basta 2014]; 0.073 mM for pyruvate (mutant enzyme Y392F, at pH 8.0 and 37°C) [Brammer Basta 2014]; 0.21 mM for D-glyceraldehyde 3-phosphate (mutant enzyme Y392F, at pH 8.0 and 37°C) [Brammer Basta 2014]; 0.03 mM for D-glyceraldehyde 3-phosphate (apparent value, mutant enzyme H82A, at pH 8.0 and 37°C) [Handa 2018]; 0.03 mM for D-glyceraldehyde 3-phosphate (apparent value, mutant enzyme N181A, at pH 8.0 and 37°C) [Handa 2018]; 0.05 mM for pyruvate (apparent value, mutant enzyme H434K, at pH 8.0 and 37°C) [Handa 2018]; 0.05 mM for D-glyceraldehyde 3-phosphate (apparent value, wild type enzyme, at pH 8.0 and 37°C) [Handa 2018]; 0.06 mM for pyruvate (apparent value, mutant enzyme R423K, at pH 8.0 and 37°C) [Handa 2018]; 0.08 mM for D-glyceraldehyde 3-phosphate (apparent value, mutant enzyme H304A, at pH 8.0 and 37°C) [Handa 2018]; 0.12 mM for D-glyceraldehyde 3-phosphate (apparent value, mutant enzyme D430A, at pH 8.0 and 37°C) [Handa 2018]; 0.16 mM for pyruvate (apparent value, mutant enzyme Y395A, at pH 8.0 and 37°C) [Handa 2018]; 0.17 mM for pyruvate (apparent value, mutant enzyme N181A, at pH 8.0 and 37°C) [Handa 2018]; 0.19 mM for pyruvate (apparent value, mutant enzyme Y395F, at pH 8.0 and 37°C) [Handa 2018]; 0.23 mM for D-glyceraldehyde 3-phosphate (apparent value, mutant enzyme H434A, at pH 8.0 and 37°C) [Handa 2018]; 0.23 mM for pyruvate (apparent value, mutant enzyme H82A, at pH 8.0 and 37°C) [Handa 2018]; 0.28 mM for pyruvate (apparent value, wild type enzyme, at pH 8.0 and 37°C) [Handa 2018]; 0.52 mM for pyruvate (apparent value, mutant enzyme D430A, at pH 8.0 and 37°C) [Handa 2018]; 0.59 mM for D-glyceraldehyde 3-phosphate (apparent value, mutant enzyme Y395A, at pH 8.0 and 37°C) [Handa 2018]; 0.6 mM for D-glyceraldehyde 3-phosphate (apparent value, mutant enzyme R423K, at pH 8.0 and 37°C) [Handa 2018]; 0.67 mM for D-glyceraldehyde 3-phosphate (apparent value, wild type enzyme, at pH 8.0 and 37°C) [Handa 2018]; 1.7 mM for pyruvate (apparent value, mutant enzyme H304A, at pH 8.0 and 37°C) [Handa 2018]; 7.7 mM for D-glyceraldehyde 3-phosphate (apparent value, mutant enzyme Y395F, at pH 8.0 and 37°C) [Handa 2018]
KM in Deinococcus radiodurans: 12 mM for D-glyceraldehyde 3-phosphate (apparent value, mutant enzyme R423A, at pH 8.0 and 37°C) [Handa 2018]; 0.011 mM for pyruvate (pH and temperature not specified in the publication) [Chen 2019]; 0.054 mM for D-glyceraldehyde 3-phosphate (pH and temperature not specified in the publication) [Chen 2019]; 0.03 mM for D-glyceraldehyde 3-phosphate (mutant enzyme H82A, at pH 8.0 and 37°C) [White 2016]; 0.05 mM for D-glyceraldehyde 3-phosphate (wild type enzyme, at pH 8.0 and 37°C) [White 2016]; 0.08 mM for D-glyceraldehyde 3-phosphate (mutant enzyme H304A, at pH 8.0 and 37°C) [White 2016]; 0.12 mM for D-glyceraldehyde 3-phosphate (mutant enzyme D430A, at pH 8.0 and 37°C) [White 2016]; 0.23 mM for D-glyceraldehyde 3-phosphate (mutant enzyme H434A, at pH 8.0 and 37°C) [White 2016]; 0.23 mM for pyruvate (mutant enzyme H82A, at pH 8.0 and 37°C) [White 2016]; 0.28 mM for pyruvate (wild type enzyme, at pH 8.0 and 37°C) [White 2016]; 0.52 mM for pyruvate (mutant enzyme D430A, at pH 8.0 and 37°C) [White 2016]; 1.7 mM for pyruvate (mutant enzyme H304A, at pH 8.0 and 37°C) [White 2016]; 1.7 mM for pyruvate (mutant enzyme H434A, at pH 8.0 and 37°C) [White 2016]
kcat in Deinococcus radiodurans: 2.57 s-1 for pyruvate (wild type enzyme, at pH 8.0 and 37°C) [Brammer Basta 2014]; 2.57 s-1 for D-glyceraldehyde 3-phosphate (wild type enzyme, at pH 8.0 and 37°C) [Brammer Basta 2014]; 0.37 s-1 for D-glyceraldehyde 3-phosphate (apparent value, mutant enzyme H82A, at pH 8.0 and 37°C) [Handa 2018]; 0.38 s-1 for pyruvate (apparent value, mutant enzyme H82A, at pH 8.0 and 37°C) [Handa 2018]; 0.43 s-1 for D-glyceraldehyde 3-phosphate (apparent value, mutant enzyme N181A, at pH 8.0 and 37°C) [Handa 2018]; 0.9 s-1 for pyruvate (apparent value, mutant enzyme H304A, at pH 8.0 and 37°C) [Handa 2018]; 0.9 s-1 for D-glyceraldehyde 3-phosphate (apparent value, mutant enzyme H304A, at pH 8.0 and 37°C) [Handa 2018]; 1.7 s-1 for D-glyceraldehyde 3-phosphate (apparent value, mutant enzyme R423A, at pH 8.0 and 37°C) [Handa 2018]; 2.9 s-1 for pyruvate (apparent value, mutant enzyme Y395F, at pH 8.0 and 37°C) [Handa 2018]; 3.3 s-1 for pyruvate (apparent value, mutant enzyme N181A, at pH 8.0 and 37°C) [Handa 2018]; 3.6 s-1 for pyruvate (apparent value, mutant enzyme Y395A, at pH 8.0 and 37°C) [Handa 2018]; 3.9 s-1 for pyruvate (apparent value, mutant enzyme R423K, at pH 8.0 and 37°C) [Handa 2018]; 3.9 s-1 for D-glyceraldehyde 3-phosphate (apparent value, mutant enzyme Y395A, at pH 8.0 and 37°C) [Handa 2018]; 5.9 s-1 for D-glyceraldehyde 3-phosphate (apparent value, mutant enzyme Y395F, at pH 8.0 and 37°C) [Handa 2018]; 6.4 s-1 for D-glyceraldehyde 3-phosphate (apparent value, mutant enzyme R423K, at pH 8.0 and 37°C) [Handa 2018]; 7.2 s-1 for pyruvate (apparent value, mutant enzyme D430A, at pH 8.0 and 37°C) [Handa 2018]; 7.4 s-1 for pyruvate (apparent value, wild type enzyme, at pH 8.0 and 37°C) [Handa 2018]; 7.7 s-1 for D-glyceraldehyde 3-phosphate (apparent value, mutant enzyme D430A, at pH 8.0 and 37°C) [Handa 2018]; 7.9 s-1 for D-glyceraldehyde 3-phosphate (apparent value, wild type enzyme, at pH 8.0 and 37°C) [Handa 2018]; 9.6 s-1 for D-glyceraldehyde 3-phosphate (apparent value, mutant enzyme H434A, at pH 8.0 and 37°C) [Handa 2018]; 9.9 s-1 for pyruvate (apparent value, mutant enzyme H434K, at pH 8.0 and 37°C) [Handa 2018]; 0.75 s-1 for D-glyceraldehyde 3-phosphate (pH and temperature not specified in the publication) [Chen 2019]; 0.37 s-1 for D-glyceraldehyde 3-phosphate (mutant enzyme H82A, at pH 8.0 and 37°C) [White 2016]; 0.38 s-1 for pyruvate (mutant enzyme H82A, at pH 8.0 and 37°C) [White 2016]; 0.9 s-1 for pyruvate (mutant enzyme H304A, at pH 8.0 and 37°C) [White 2016]
kcat in Deinococcus radiodurans: 0.9 s-1 for D-glyceraldehyde 3-phosphate (mutant enzyme H304A, at pH 8.0 and 37°C) [White 2016]; 7.2 s-1 for pyruvate (mutant enzyme D430A, at pH 8.0 and 37°C) [White 2016]; 7.4 s-1 for pyruvate (wild type enzyme, at pH 8.0 and 37°C) [White 2016]; 7.7 s-1 for D-glyceraldehyde 3-phosphate (mutant enzyme D430A, at pH 8.0 and 37°C) [White 2016]; 7.9 s-1 for D-glyceraldehyde 3-phosphate (wild type enzyme, at pH 8.0 and 37°C) [White 2016]; 9.6 s-1 for D-glyceraldehyde 3-phosphate (mutant enzyme H434A, at pH 8.0 and 37°C) [White 2016]; 9.9 s-1 for pyruvate (mutant enzyme H434A, at pH 8.0 and 37°C) [White 2016]
kcat/KM in Deinococcus radiodurans: 0.03 mM-1 s-1 for D-glyceraldehyde 3-phosphate (mutant enzyme R420A, at pH 8.0 and 37°C) [Brammer Basta 2014]; 2.3 mM-1 s-1 for D-glyceraldehyde 3-phosphate (mutant enzyme R478A, at pH 8.0 and 37°C) [Brammer Basta 2014]; 15.1 mM-1 s-1 for D-glyceraldehyde 3-phosphate (mutant enzyme Y392F, at pH 8.0 and 37°C) [Brammer Basta 2014]; 53.3 mM-1 s-1 for pyruvate (wild type enzyme, at pH 8.0 and 37°C) [Brammer Basta 2014]; 113.3 mM-1 s-1 for D-glyceraldehyde 3-phosphate (wild type enzyme, at pH 8.0 and 37°C) [Brammer Basta 2014]; 0.14 mM-1 s-1 for D-glyceraldehyde 3-phosphate (apparent value, mutant enzyme R423A, at pH 8.0 and 37°C) [Handa 2018]; 0.58 mM-1 s-1 for pyruvate (apparent value, mutant enzyme H304A, at pH 8.0 and 37°C) [Handa 2018]; 0.59 mM-1 s-1 for pyruvate (apparent value, mutant enzyme H434K, at pH 8.0 and 37°C) [Handa 2018]; 1.7 mM-1 s-1 for pyruvate (apparent value, mutant enzyme H82A, at pH 8.0 and 37°C) [Handa 2018]; 5.8 mM-1 s-1 for D-glyceraldehyde 3-phosphate (apparent value, mutant enzyme Y395A, at pH 8.0 and 37°C) [Handa 2018]; 10 mM-1 s-1 for D-glyceraldehyde 3-phosphate (apparent value, mutant enzyme Y395F, at pH 8.0 and 37°C) [Handa 2018]; 11 mM-1 s-1 for D-glyceraldehyde 3-phosphate (apparent value, mutant enzyme H304A, at pH 8.0 and 37°C) [Handa 2018]; 11 mM-1 s-1 for D-glyceraldehyde 3-phosphate (apparent value, mutant enzyme R423K, at pH 8.0 and 37°C) [Handa 2018]; 13 mM-1 s-1 for D-glyceraldehyde 3-phosphate (apparent value, mutant enzyme H82A, at pH 8.0 and 37°C) [Handa 2018]; 14 mM-1 s-1 for pyruvate (apparent value, mutant enzyme D430A, at pH 8.0 and 37°C) [Handa 2018]; 14 mM-1 s-1 for D-glyceraldehyde 3-phosphate (apparent value, mutant enzyme N181A, at pH 8.0 and 37°C) [Handa 2018]; 16 mM-1 s-1 for pyruvate (apparent value, mutant enzyme Y395F, at pH 8.0 and 37°C) [Handa 2018]; 19 mM-1 s-1 for pyruvate (apparent value, mutant enzyme N181A, at pH 8.0 and 37°C) [Handa 2018]; 22 mM-1 s-1 for pyruvate (apparent value, mutant enzyme Y395A, at pH 8.0 and 37°C) [Handa 2018]; 26 mM-1 s-1 for pyruvate (apparent value, wild type enzyme, at pH 8.0 and 37°C) [Handa 2018]; 42 mM-1 s-1 for D-glyceraldehyde 3-phosphate (apparent value, mutant enzyme H434A, at pH 8.0 and 37°C) [Handa 2018]; 65 mM-1 s-1 for pyruvate (apparent value, mutant enzyme R423K, at pH 8.0 and 37°C) [Handa 2018]; 66 mM-1 s-1 for D-glyceraldehyde 3-phosphate (apparent value, mutant enzyme D430A, at pH 8.0 and 37°C) [Handa 2018]; 150 mM-1 s-1 for D-glyceraldehyde 3-phosphate (apparent value, wild type enzyme, at pH 8.0 and 37°C) [Handa 2018]
kcat/KM in Deinococcus radiodurans: 0.58 mM-1 s-1 for pyruvate (mutant enzyme H304A, at pH 8.0 and 37°C) [White 2016]; 1.7 mM-1 s-1 for pyruvate (mutant enzyme H82A, at pH 8.0 and 37°C) [White 2016]; 4.2 mM-1 s-1 for D-glyceraldehyde 3-phosphate (mutant enzyme H434A, at pH 8.0 and 37°C) [White 2016]; 5.9 mM-1 s-1 for pyruvate (mutant enzyme H434A, at pH 8.0 and 37°C) [White 2016]; 6.6 mM-1 s-1 for D-glyceraldehyde 3-phosphate (mutant enzyme D430A, at pH 8.0 and 37°C) [White 2016]; 11 mM-1 s-1 for D-glyceraldehyde 3-phosphate (mutant enzyme H304A, at pH 8.0 and 37°C) [White 2016]; 13 mM-1 s-1 for D-glyceraldehyde 3-phosphate (mutant enzyme H82A, at pH 8.0 and 37°C) [White 2016]; 14 mM-1 s-1 for pyruvate (mutant enzyme D430A, at pH 8.0 and 37°C) [White 2016]; 26 mM-1 s-1 for pyruvate (wild type enzyme, at pH 8.0 and 37°C) [White 2016]; 150 mM-1 s-1 for D-glyceraldehyde 3-phosphate (wild type enzyme, at pH 8.0 and 37°C) [White 2016]
Variants in Deinococcus radiodurans: R420A (thiamine diphosphate is significantly stabilized on the variant compared to the wild type enzyme in the absence of acceptor substrate. The substitution reduces affinity for D-glyceraldehyde 3-phosphate) [Brammer Basta 2014]; R478A (thiamine diphosphate is significantly stabilized on the variant compared to the wild type enzyme in the absence of acceptor substrate. The substitution reduces affinity for D-glyceraldehyde 3-phosphate) [Brammer Basta 2014]; Y392F (thiamine diphosphate is significantly stabilized on the variant compared to the wild type enzyme in the absence of acceptor substrate. The substitution reduces affinity for D-glyceraldehyde 3-phosphate) [Brammer Basta 2014]; D430A (the mutant shows 9 and 50% of wild type activity for D-glyceraldehyde 3-phosphate and pyruvate, respectively) [Handa 2018]; H340A (the mutant shows 7 and 2% of wild type activity for D-glyceraldehyde 3-phosphate and pyruvate, respectively) [Handa 2018]; H434A (the mutant shows 30 and more than 20% of wild type activity for D-glyceraldehyde 3-phosphate and pyruvate, respectively) [Handa 2018]; H82A (the KM values for the mutant for both D-glyceraldehyde 3-phosphate and pyruvate are similar to the wild type enzyme. The mutant shows 9 and 7% of wild type activity for D-glyceraldehyde 3-phosphate and pyruvate, respectively) [Handa 2018]; N181A (the mutant shows 9 and 70% of wild type activity for D-glyceraldehyde 3-phosphate and pyruvate, respectively) [Handa 2018]; N183A (inactive) [Handa 2018]; R423A (inactive) [Handa 2018]; R423K (the mutant shows 7 and 250% of wild type activity for D-glyceraldehyde 3-phosphate and pyruvate, respectively) [Handa 2018]; Y395A (the mutant shows 4 and 80% of wild type activity for D-glyceraldehyde 3-phosphate and pyruvate, respectively) [Handa 2018]; Y395F (the mutant shows 9 and 60% of wild type activity for D-glyceraldehyde 3-phosphate and pyruvate, respectively) [Handa 2018]; D430A (while the kcat for D430A mutant remains relatively unchanged, the KM for pyruvate and D-glyceraldehyde 3-phosphate increases 1.9 and 2.4times, respectively. The mutant shows 97.3% and 97.5% catalytic efficiency for pyruvate and D-glyceraldehyde 3-phosphate, respectively) [White 2016]; H304A (the mutant produces a catalytically defective enzyme. The mutant shows 12.1% and 11.4% catalytic efficiency for pyruvate and D-glyceraldehyde 3-phosphate, respectively) [White 2016]; H434A (the electrostatic effects that accompany the H434A mutation have a clear destabilizing effect on substrate binding while enhancing turnover. The mutant shows 133.8% and 121.5% catalytic efficiency for pyruvate and D-glyceraldehyde 3-phosphate, respectively) [White 2016]
Variants in Deinococcus radiodurans: H82A (the mutant produces a catalytically defective enzyme. The mutant shows 5.1% and 4.7% catalytic efficiency for pyruvate and D-glyceraldehyde 3-phosphate, respectively) [White 2016]
Subunits in Deinococcus radiodurans: secondary structure analysis, the enzyme possesses a three domain structure, the active site of DXS is located at the interface of domains I and II in the same monomer [Xiang 2007]; homodimer [Handa 2018]
Crystal structure in Deinococcus radiodurans: purified recombinant wild-type and selenomethionine-labeled enzyme in complex with cofactor thiamine diphosphate, mixing of protein solution with reservoir solution containing 150 mM NaCl, and 20% w/v PEG 6000 or PEG 8000, cryoprotection by 25% v/v ethylene glycol, X-ray diffraction structure determination and analysis at 2.9 A resolution [Xiang 2007]; enzyme bound to C2alpha-phosphonolactyl-thiamine diphosphate and a native post-decarboxylation state with a bound enamine intermediate [Chen 2019]
Cloning in Deinococcus radiodurans: overexpression of the His-tagged enzyme in Escherichia coli, production of the selenomethionine enzyme form in Escherichia coli strain B834 [Xiang 2007]; mutant enzymes are expressed in Escherichia coli BL21(DE3) cells [Brammer Basta 2014]; expressed in Escherichia coli BL-21 B (DE3) cells [Handa 2018]
Purification in Deinococcus radiodurans: recombinant His-tagged enzymes from Escherichia coli by nickel affinity and anion exchange chromatography, and gel filtration [Xiang 2007]; Ni-NTA resin column chromatography [Handa 2018]
Application in Deinococcus radiodurans: drug development (DXS is an attractive target for the development of antibiotics, antimalarials, and herbicides) [Xiang 2007]
Names used in Deinococcus radiodurans: 1-deoxy-D-xylulose 5-phosphate synthase [Brammer Basta 2014, Chen 2019]; DXP synthase [Brammer Basta 2014]; 1-deoxy-D-xylulose-5-phosphate synthase [Handa 2018]; DXPS [Handa 2018, Chen 2019]; DXS [White 2016]

Protein in Mycobacterium tuberculosis: studied in [Bailey 2002, Mao 2008]
Substrates and products in Mycobacterium tuberculosis: pyruvate + D-erythrose 4-phosphate -> 1-deoxy-D-fructose 6-phosphate + CO2 [Bailey 2002]; pyruvate + D-glyceraldehyde -> 1-deoxy-D-xylulose + CO2 [Bailey 2002]; pyruvate + D-glyceraldehyde 3-phosphate -> 1-deoxy-D-xylulose 5-phosphate + CO2 [Bailey 2002]; pyruvate + D-ribose 5-phosphate -> 1-deoxy-D-sedoheptulose 7-phosphate + CO2 [Bailey 2002]; pyruvate + L-glyceraldehyde -> 1-deoxy-D-xylulose + CO2 [Bailey 2002]
Cofactors in Mycobacterium tuberculosis: thiamine diphosphate (required, Kd: 0.001 M, optimal concentration: 0.005-0.01 mM) [Bailey 2002]
Metals and ions in Mycobacterium tuberculosis: Mg2+ (divalent cation required, optimal concentration: 0.5-1 mM) [Bailey 2002]; Mn2+ (divalent cation required) [Bailey 2002]; Zn2+ (divalent cation required, supports activity to a lower level than Mn2+ or Mg2+) [Bailey 2002]
Inhibitors (-) in Mycobacterium tuberculosis: 2-methyl-3,5-diphenyl-6-propylpyrazolo[1,5-a]pyrimidin-7(4H)-one [Mao 2008]; 2-methyl-3,5-diphenylpyrazolo[1,5-a]pyrimidin-7(4H)-one [Mao 2008]; 2-methyl-5-naphthalen-2-yl-3-phenylpyrazolo[1,5-a]pyrimidin-7(4H)-one [Mao 2008]; 3,5-bis(4-methoxyphenyl)-2-methylpyrazolo[1,5-a]pyrimidin-7(4H)-one [Mao 2008]; 3,5-diphenyl-2-(trifluoromethyl)pyrazolo[1,5-a]pyrimidin-7(4H)-one [Mao 2008]; 3-(4-bromophenyl)-5-(2-methoxyphenyl)-2-methylpyrazolo[1,5-a]pyrimidin-7(4H)-one [Mao 2008]; 3-(4-bromophenyl)-5-methyl-2-(trifluoromethyl)pyrazolo[1,5-a]pyrimidin-7(4H)-one [Mao 2008]; 3-(4-chlorophenyl)-2-ethyl-5-(4-methoxyphenyl)pyrazolo[1,5-a]pyrimidin-7(4H)-one [Mao 2008]; 3-(4-chlorophenyl)-2-methyl-5-phenylpyrazolo[1,5-a]pyrimidin-7(4H)-one [Mao 2008]; 3-(4-chlorophenyl)-2-methyl-5-[[(1-phenyl-1H-tetrazol-5-yl)sulfanyl]methyl]pyrazolo[1,5-a]pyrimidin-7(4H)-one [Mao 2008]; 3-(4-chlorophenyl)-5-(4-methoxyphenyl)-2-methylpyrazolo[1,5-a]pyrimidin-7(4H)-one [Mao 2008]; 3-(4-chlorophenyl)-5-(methoxymethyl)-2-methylpyrazolo[1,5-a]pyrimidin-7(4H)-one [Mao 2008]; 3-(4-chlorophenyl)-5-(methoxymethyl)pyrazolo[1,5-a]pyrimidin-7(4H)-one [Mao 2008]; 3-(4-chlorophenyl)-5-methyl-2-(trifluoromethyl)pyrazolo[1,5-a]pyrimidin-7(4H)-one [Mao 2008]; 3-(4-chlorophenyl)-5-methylpyrazolo[1,5-a]pyrimidin-7(4H)-one [Mao 2008]; 3-(4-chlorophenyl)-5-[[(4-chlorophenyl)sulfanyl]methyl]-2-methylpyrazolo[1,5-a]pyrimidin-7(4H)-one [Mao 2008]; 3-(4-fluorophenyl)-5-(4-methoxyphenyl)-2-methylpyrazolo[1,5-a]pyrimidin-7(4H)-one [Mao 2008]; 3-(4-methoxyphenyl)-2-methyl-5-phenylpyrazolo[1,5-a]pyrimidin-7(4H)-one [Mao 2008]; 3-(4-methoxyphenyl)-5-phenyl-2-(trifluoromethyl)pyrazolo[1,5-a]pyrimidin-7(4H)-one [Mao 2008]; 5-(chloromethyl)-3-phenylpyrazolo[1,5-a]pyrimidin-7(4H)-one [Mao 2008]; 5-benzyl-3-(4-chlorophenyl)-2-(trifluoromethyl)pyrazolo[1,5-a]pyrimidin-7(4H)-one [Mao 2008]; 5-benzyl-3-(4-chlorophenyl)pyrazolo[1,5-a]pyrimidin-7(4H)-one [Mao 2008]; 5-benzyl-3-phenyl-2-(trifluoromethyl)pyrazolo[1,5-a]pyrimidin-7(4H)-one [Mao 2008]; 5-[[(4-chlorophenyl)sulfanyl]methyl]-2-methyl-3-phenylpyrazolo[1,5-a]pyrimidin-7(4H)-one [Mao 2008]; 6-benzyl-3-(4-chlorophenyl)-5-methyl-2-(trifluoromethyl)pyrazolo[1,5-a]pyrimidin-7(4H)-one [Mao 2008]; ethyl (5-methyl-7-oxo-3-phenyl-4,7-dihydropyrazolo[1,5-a]pyrimidin-6-yl)acetate [Mao 2008]; methyl [3-(4-bromophenyl)-7-oxo-2-(trifluoromethyl)-4,7-dihydropyrazolo[1,5-a]pyrimidin-5-yl]acetate [Mao 2008]
IC50 in Mycobacterium tuberculosis: 0.0106 mM for 3-(4-fluorophenyl)-5-(4-methoxyphenyl)-2-methylpyrazolo[1,5-a]pyrimidin-7(4H)-one [Mao 2008]; 0.0109 mM for 3-(4-chlorophenyl)-5-(4-methoxyphenyl)-2-methylpyrazolo[1,5-a]pyrimidin-7(4H)-one [Mao 2008]; 0.014 mM for 5-benzyl-3-(4-chlorophenyl)-2-(trifluoromethyl)pyrazolo[1,5-a]pyrimidin-7(4H)-one [Mao 2008]; 0.0195 mM for 2-methyl-5-naphthalen-2-yl-3-phenylpyrazolo[1,5-a]pyrimidin-7(4H)-one [Mao 2008]; 0.0197 mM for 3-(4-chlorophenyl)-2-ethyl-5-(4-methoxyphenyl)pyrazolo[1,5-a]pyrimidin-7(4H)-one [Mao 2008]; 0.0202 mM for 3-(4-methoxyphenyl)-5-phenyl-2-(trifluoromethyl)pyrazolo[1,5-a]pyrimidin-7(4H)-one [Mao 2008]; 0.023 mM for 3,5-diphenyl-2-(trifluoromethyl)pyrazolo[1,5-a]pyrimidin-7(4H)-one [Mao 2008]; 0.0306 mM for 2-methyl-3,5-diphenylpyrazolo[1,5-a]pyrimidin-7(4H)-one [Mao 2008]; 0.0342 mM for 3-(4-chlorophenyl)-2-methyl-5-phenylpyrazolo[1,5-a]pyrimidin-7(4H)-one [Mao 2008]; 0.0411 mM for 3-(4-chlorophenyl)-5-[[(4-chlorophenyl)sulfanyl]methyl]-2-methylpyrazolo[1,5-a]pyrimidin-7(4H)-one [Mao 2008]; 0.0424 mM for 3,5-bis(4-methoxyphenyl)-2-methylpyrazolo[1,5-a]pyrimidin-7(4H)-one [Mao 2008]; 0.0535 mM for 3-(4-bromophenyl)-5-(2-methoxyphenyl)-2-methylpyrazolo[1,5-a]pyrimidin-7(4H)-one [Mao 2008]; 0.0551 mM for 3-(4-chlorophenyl)-2-methyl-5-[[(1-phenyl-1H-tetrazol-5-yl)sulfanyl]methyl]pyrazolo[1,5-a]pyrimidin-7(4H)-one [Mao 2008]; 0.0637 mM for 5-[[(4-chlorophenyl)sulfanyl]methyl]-2-methyl-3-phenylpyrazolo[1,5-a]pyrimidin-7(4H)-one [Mao 2008]; 0.0711 mM for 5-benzyl-3-phenyl-2-(trifluoromethyl)pyrazolo[1,5-a]pyrimidin-7(4H)-one [Mao 2008]; 0.0719 mM for 2-methyl-3,5-diphenyl-6-propylpyrazolo[1,5-a]pyrimidin-7(4H)-one [Mao 2008]; 0.073 mM for methyl [3-(4-bromophenyl)-7-oxo-2-(trifluoromethyl)-4,7-dihydropyrazolo[1,5-a]pyrimidin-5-yl]acetate [Mao 2008]; 0.0907 mM for 3-(4-methoxyphenyl)-2-methyl-5-phenylpyrazolo[1,5-a]pyrimidin-7(4H)-one [Mao 2008]; 0.0984 mM for 3-(4-chlorophenyl)-5-methyl-2-(trifluoromethyl)pyrazolo[1,5-a]pyrimidin-7(4H)-one [Mao 2008]; 0.1141 mM for 5-benzyl-3-(4-chlorophenyl)pyrazolo[1,5-a]pyrimidin-7(4H)-one [Mao 2008]; 0.2 mM for 3-(4-methoxyphenyl)-5-phenyl-2-(trifluoromethyl)pyrazolo[1,5-a]pyrimidin-7(4H)-one (value above) [Mao 2008]; 0.2 mM for 3-(4-chlorophenyl)-5-(methoxymethyl)pyrazolo[1,5-a]pyrimidin-7(4H)-one (value above) [Mao 2008]; 0.2 mM for 3-(4-chlorophenyl)-5-methylpyrazolo[1,5-a]pyrimidin-7(4H)-one (value above) [Mao 2008]; 0.2 mM for ethyl (5-methyl-7-oxo-3-phenyl-4,7-dihydropyrazolo[1,5-a]pyrimidin-6-yl)acetate (value above) [Mao 2008]
IC50 in Mycobacterium tuberculosis: 0.2 mM for 5-(chloromethyl)-3-phenylpyrazolo[1,5-a]pyrimidin-7(4H)-one (value above) [Mao 2008]; 0.2 mM for 3-(4-bromophenyl)-5-methyl-2-(trifluoromethyl)pyrazolo[1,5-a]pyrimidin-7(4H)-one (value above) [Mao 2008]; 0.2 mM for 6-benzyl-3-(4-chlorophenyl)-5-methyl-2-(trifluoromethyl)pyrazolo[1,5-a]pyrimidin-7(4H)-one (value above) [Mao 2008]; 0.2 mM for 3-(4-chlorophenyl)-5-(methoxymethyl)-2-methylpyrazolo[1,5-a]pyrimidin-7(4H)-one (value above) [Mao 2008]
KM in Mycobacterium tuberculosis: 0.0061 mM for D-glyceraldehyde 3-phosphate (pH 7.9, 37°C) [Bailey 2002]; 0.04 mM for pyruvate (pH 7.9, 37°C) [Bailey 2002]; 0.12 mM for D-erythrose 4-phosphate (pH 7.9, 37°C) [Bailey 2002]; 4.5 mM for L-glyceraldehyde (pH 7.9, 37°C) [Bailey 2002]; 5.6 mM for D-glyceraldehyde (pH 7.9, 37°C) [Bailey 2002]
Localisation in Mycobacterium tuberculosis: cytosol [Bailey 2002]
Molecular weight in Mycobacterium tuberculosis: 67800 Da (SDS-PAGE) [Mao 2008]
pH optimum in Mycobacterium tuberculosis: 7-8 [Bailey 2002]
Cloning in Mycobacterium tuberculosis: expression in Escherichia coli [Bailey 2002, Mao 2008]
Purification in Mycobacterium tuberculosis: 95% pure by SDS-PAGE [Mao 2008]
Names used in Mycobacterium tuberculosis: DXS [Bailey 2002, Mao 2008]; 1-deoxy-D-xylulose 5-phosphate synthase [Mao 2008]

Protein in Rhodobacter capsulatus: studied in [Hahn 2001, Eubanks 2003]
Substrates and products in Rhodobacter capsulatus: pyruvate + D-glyceraldehyde -> 1-deoxy-D-xylulose + CO2 [Hahn 2001, Eubanks 2003]; pyruvate + D-glyceraldehyde 3-phosphate -> 1-deoxy-D-xylulose 5-phosphate + CO2 [Hahn 2001, Eubanks 2003]
Metals and ions in Rhodobacter capsulatus: Mg2+ (recombinant isoenzyme A) [Hahn 2001]; Mn2+ (recombinant isoenzyme A) [Hahn 2001]
Inhibitors (-) in Rhodobacter capsulatus: 2,3-diphospho-D-glyceric acid (0.1 mM, 50% inhibition) [Eubanks 2003]; beta-fluoropyruvate (dead-end inhibitor for pyruvate) [Eubanks 2003]; beta-Glycerophosphate (0.3 mM, 40% inhibition) [Eubanks 2003]; D-3-phosphoglyceric acid (0.16 mM, 23% inhibition) [Eubanks 2003]; DL-alpha-glycerophosphate (0.29 mM, 50% inhibition) [Eubanks 2003]; phosphonoacetohydroxamate (0.1 mM, 25% inhibition) [Eubanks 2003]; phosphonopropionohydroxamate (0.1 mM, 10% inhibition) [Eubanks 2003]
KM in Rhodobacter capsulatus: 0.12 mM for D-glyceraldehyde 3-phosphate (recombinant isoenzyme B) [Hahn 2001]; 0.15 mM for D-glyceraldehyde 3-phosphate (recombinant isoenzyme A) [Hahn 2001]; 0.61 mM for pyruvate (recombinant isoenzyme A, cosubstrate D-glyceraldehyde 3-phosphate) [Hahn 2001]; 3 mM for pyruvate (recombinant isoenzyme B, cosubstrate D-glyceraldehyde 3-phosphate) [Hahn 2001]; 4.3 mM for pyruvate (recombinant isoenzyme A, cosubstrate D-glyceraldehyde) [Hahn 2001]; 10 mM for D-glyceraldehyde (recombinant isoenzyme B) [Hahn 2001]; 14 mM for D-glyceraldehyde (recombinant isoenzyme A) [Hahn 2001]; 14 mM for pyruvate (recombinant isoenzyme B, cosubstrate D-glyceraldehyde) [Hahn 2001]; 0.068 mM for D-glyceraldehyde 3-phosphate (pH 7.4, 37°C) [Eubanks 2003]; 0.44 mM for pyruvate (pH 7.4, 37°C, cosubstrate: D-glyceraldehyde 3-phosphate) [Eubanks 2003]; 1.9 mM for pyruvate (pH 7.4, 37°C, cosubstrate: D-glyceraldehyde) [Eubanks 2003]; 33 mM for D-glyceraldehyde (pH 7.4, 37°C) [Eubanks 2003]
kcat in Rhodobacter capsulatus: 1.7 s-1 for D-glyceraldehyde (pH 7.4, 37°C) [Eubanks 2003]; 1.7 s-1 for pyruvate (pH 7.4, 37°C, cosubstrate: D-glyceraldehyde) [Eubanks 2003]; 1.9 s-1 for D-glyceraldehyde 3-phosphate (pH 7.4, 37°C) [Eubanks 2003]; 1.9 s-1 for pyruvate (pH 7.4, 37°C, cosubstrate: D-glyceraldehyde 3-phosphate) [Eubanks 2003]
Specific activity in Rhodobacter capsulatus: 1.6 µmol/min/mg (histidin-tagged DXP-synthase A, expressed in Escherichia coli) [Hahn 2001]
Subunits in Rhodobacter capsulatus: dimer (2 * 70500, histidine-tagged recombinant isoenzyme A, homodimer, gel filtration) [Hahn 2001]
Molecular weight in Rhodobacter capsulatus: 68000 Da (histidine-tagged recombinant isoenzyme A, SDS-PAGE) [Hahn 2001]; 70500 Da (2 * 70500, histidine-tagged recombinant isoenzyme A, homodimer, gel filtration) [Hahn 2001]
pH optimum in Rhodobacter capsulatus: 7-7.5 (recombinant isoenzyme A) [Hahn 2001]
Storage in Rhodobacter capsulatus: -20°C, 50 mM Tris-HCl pH 7.5, 5 mM beta-mercaptoethanol, 0.15 mM phenylmethysulfonyl fluoride, 30% glycerol, 4-6 weeks [Hahn 2001]
Cloning in Rhodobacter capsulatus: two genes dxsA and dxsB, dxsA is located in the photosynthesis cluster, both isoenzymes expressed in Escherichia coli [Hahn 2001]
Purification in Rhodobacter capsulatus: histidine-tagged recombinant proteins DXP-synthase A and DXP-synthase B, expressed in Escherichia coli [Hahn 2001]
Names used in Rhodobacter capsulatus: DXPase [Hahn 2001]; DXP synthase [Eubanks 2003]

Protein in Agrobacterium tumefaciens: dxs11 (Q5QKF8) (gene dxs11) [Lee 2007]; Q0GGQ3 [Seo 2007]
Natural substrates and products in Agrobacterium tumefaciens: pyruvate + D-glyceraldehyde 3-phosphate -> 1-deoxy-D-xylulose 5-phosphate + CO2 [Lee 2007]
Cofactors in Agrobacterium tumefaciens: thiamine diphosphate (required) [Lee 2007]
Metals and ions in Agrobacterium tumefaciens: Mg2+ (the enzyme requires a divalent cation) [Lee 2007]; Mg2+ (enzyme requires either Mg2+ or Mn2+, maximum activity at 1 mM Mg2+) [Lee 2007]; Mn2+ (the enzyme requires a divalent cation) [Lee 2007]; Mn2+ (enzyme requires either Mg2+ or Mn2+, maximum activity at 2 mM Mn2+) [Lee 2007]; thiamine diphosphate (required for enzymatic activity) [Lee 2007]
KM in Agrobacterium tumefaciens: 0.0232 mM for D-glyceraldehyde 3-phosphate [Lee 2007]; 0.04 mM for pyruvate [Lee 2007]
kcat in Agrobacterium tumefaciens: 26.8 s-1 for pyruvate [Lee 2007]; 26.8 s-1 for pyruvate (pH 8.0, 37°C) [Lee 2007]; 26.8 s-1 for D-glyceraldehyde 3-phosphate (pH 8.0, 37°C) [Lee 2007]
Specific activity in Agrobacterium tumefaciens: 11.2 µmol/min/mg (wild-type) [Lee 2007]
Variants in Agrobacterium tumefaciens: H48A (mutant protein with lost activity, below 0.1% of specific activity compared with that of the wild-type) [Lee 2007]; the dxs11 gene is transformed into Agrobacterium tumefaciens KCCM 10413, and the resulting recombinant, Agrobacterium tumefaciens pGX11, shows higher UbiQ10 production (502.4 mg/l) and content (8.3 mg/g DCW) than Agrobacterium tumefaciens KCCM 10413, by 21.9 and 23.9%, respectively [Lee 2007]; recombinant Escherichia coli harboring the dxs gene produce more CoQ8 compared with the wildtype Escherichia coli. Recombinant Escherichia coli harboring only the decaprenyl diphosphate synthase gene produce 0.21 mg/l of CoQ10, whereas coexpressed Escherichia coli with decaprenyl diphosphate synthase and dxs genes produce 0.37 mg/l of CoQ10 [Seo 2007]
Subunits in Agrobacterium tumefaciens: x * 68054, sequence calculation [Lee 2007]; homodimer (gel filtration) [Lee 2007]
Molecular weight in Agrobacterium tumefaciens: 68050 Da (SDS-PAGE) [Lee 2007]; 68054 Da (x * 68054, sequence calculation) [Lee 2007]; 135000 Da (native enzyme, gel filtration) [Lee 2007]; 90000 Da (SDS-PAGE) [Seo 2007]
pH optimum in Agrobacterium tumefaciens: 8 [Lee 2007]
Temperature optimum in Agrobacterium tumefaciens: 37 °C [Lee 2007]
pI in Agrobacterium tumefaciens: 5.63 (amino acid sequence calculation) [Lee 2007]
Thermal stability in Agrobacterium tumefaciens: preparations are incubated at 4, 20, 30, 45, and 50°C, and retain 50% of their initial activities after 90 days, 7 days, 3 days, 2.5 h and 2 min, respectively [Lee 2007]
Cloning in Agrobacterium tumefaciens: expressed in Escherichia coli [Lee 2007, Seo 2007]; gene dxs11, DNA and amino acid sequence determination and analysis, functional overexpression of the soluble enzyme in Escherichia coli, functional overexpression in Agrobacterium tumefaciens strain KCCM 10413, the transformed strain shows increased enzyme activity [Lee 2007]
Purification in Agrobacterium tumefaciens: functional soluble, recombinant enzyme from Escherichia coli [Lee 2007]
Application in Agrobacterium tumefaciens: industry (Agrobacterium tumefaciens strain KCCM 10413, overexpressing the enzyme might be useful in industrial production of ubiquinone-10, i.e. UbiQ(10)) [Lee 2007]; synthesis (Agrobacterium tumefaciens strain KCCM 10413, overexpressing the enzyme might be useful in industrial production of ubiquinone-10, i.e. UbiQ(10)) [Lee 2007]; biotechnology (increase production level of CoQ10 by coexpression of decaprenyl diphosphate synthase and 1-deoxy-D-xylulose 5-phosphate synthase isolated from Rhizobium radiobacter ATCC 4718 in recombinant Escherichia coli is shown) [Seo 2007]
Names used in Agrobacterium tumefaciens: 1-deoxy-D-xylulose 5-phosphate synthase 2 [Lee 2007]; DXS [Lee 2007, Seo 2007]; dxs11 [Lee 2007]; 1-deoxy-D-xylulose 5-phosphate synthase [Seo 2007]

References:
[Hahn 2001] Hahn, F.M.; Eubanks, L.M.; Testa, C.A.; Blagg, B.S.J.; Baker, J.A.; Poulter, C.D. 1-Deoxy-D-xylulose 5-phosphate synthase, the gene product of open reading frame (ORF) 2816 and ORF 2895 in Rhodobacter capsulatus (2001), J. Bacteriol., 183, 1-11.
[Eubanks 2003] Eubanks, L.M.; Poulter, C.D. Rhodobacter capsulatus 1-deoxy-D-xylulose 5-phosphate synthase: steady-state kinetics and substrate binding (2003), Biochemistry, 42, 1140-1149.
[Bailey 2002] Bailey, A.M.; Mahapatra, S.; Brennan, P.J.; Crick, D.C. Identification, cloning, purification, and enzymatic characterization of Mycobacterium tuberculosis 1-deoxy-D-xylulose 5-phosphate synthase (2002), Glycobiology, 12, 813-820.
[Xiang 2007] Xiang, S.; Usunow, G.; Lange, G.; Busch, M.; Tong, L. Crystal structure of 1-deoxy-D-xylulose 5-phosphate synthase, a crucial enzyme for isoprenoids biosynthesis (2007), J. Biol. Chem., 282, 2676-2682.
[Lee 2007] Lee, J.K.; Oh, D.K.; Kim, S.Y. Cloning and characterization of the dxs gene, encoding 1-deoxy-d-xylulose 5-phosphate synthase from Agrobacterium tumefaciens, and its overexpression in Agrobacterium tumefaciens (2007), J. Biotechnol., 128, 555-566.
[Seo 2007] Seo, M.; Im, E.; Nam, J.; Kim, S. Increase of CoQ10 production level by the coexpression of decaprenyl diphosphate synthase and 1-deoxy-D-xylulose 5-phosphate synthase isolated from Rhizobium radiobacter ATCC 4718 in recombinant Escherichia coli (2007), J. Microbiol. Biotechnol., 17, 1045-1048.
[Mao 2008] Mao, J.; Eoh, H.; He, R.; Wang, Y.; Wan, B.; Franzblau, S.G.; Crick, D.C.; Kozikowski, A.P. Structure-activity relationships of compounds targeting mycobacterium tuberculosis 1-deoxy-D-xylulose 5-phosphate synthase (2008), Bioorg. Med. Chem. Lett., 18, 5320-5323.
[Brammer Basta 2014] Brammer Basta, L.A.; Patel, H.; Kakalis, L.; Jordan, F.; Freel Meyers, C.L. Defining critical residues for substrate binding to 1-deoxy-D-xylulose 5-phosphate synthase: active site substitutions stabilize the predecarboxylation intermediate C2alpha-lactylthiamin diphosphate (2014), FEBS J., 281, 2820-2837.
[Handa 2018] Handa, S.; Dempsey, D.R.; Ramamoorthy, D.; Cook, N.; Guida, W.C.; Spradling, T.J.; White, J.K.; Woodcock, H.L.; Merkler, D.J. Mechanistic studies of 1-deoxy-D-xylulose-5-phosphate synthase from Deinococcus radiodurans (2018), Biochem. Mol. Biol. J., 4, 2 .
[Chen 2019] Chen, P.Y.; DeColli, A.A.; Freel Meyers, C.L.; Drennan, C.L. X-ray crystallography-based structural elucidation of enzyme-bound intermediates along the 1-deoxy-D-xylulose 5-phosphate synthase reaction coordinate (2019), J. Biol. Chem., 294, 12405-12414 .
[White 2016] White, J.K.; Handa, S.; Vankayala, S.L.; Merkler, D.J.; Woodcock, H.L. Thiamin diphosphate activation in 1-deoxy-D-xylulose 5-phosphate synthase insights into the mechanism and underlying intermolecular interactions (2016), J. Phys. Chem. B, 120, 9922-9934 .